NKX2-3 (NK2 transcription factor related, locus 3 (Drosophila))
Signalling relations curated in SPIKE. Organism: Homo sapiens.

- Interacts with: ZNF212 (Y2H) [PMID 18255255]